# L-cysteate bisulfite-lyase (deaminating)
KEGG reaction R07634

Equation
L-Cysteate + H2O <=> Pyruvate + HSO3- + Ammonia

Compounds
H2O (C00001, H2O)
Ammonia (C00014, NH3)
Pyruvate (C00022, C3H4O3)
L-Cysteate (C00506, C3H7NO5S)
HSO3- (C11481, HSO3)

Substrate-product pairs
Pyruvate / L-Cysteate (RC01784)

Pathways
Cysteine and methionine metabolism (map00270)
Metabolic pathways (map01100)

Enzymes
L-cysteate sulfo-lyase (EC 4.4.1.25)

Orthologs
L-cysteate sulfo-lyase (cuyA, K17950)

Cross-references
RHEA: 13444
